Reaction: H2O2 + D-Adrenaline <-> 2 H2O + Oxidized donor (SABIO-RK)
MetaNetX Reaction: MNXR133405

Armoracia rusticana: peroxidase (EC 1.11.1.7), PRXC1B (P15232), PRXC1C (P15233). Source: Stereospecificity of horseradish peroxidase (PMID 15653431).
  - D-Adrenaline + H2O2 => H2O + Oxidized donor